meiotic recombination protein REC114
KEGG ortholog K26084
Symbol: REC114

Diseases:
Oocyte/zygote/embryo maturation arrest (H01897)

Functional classification:
KEGG Orthology (KO) > Brite Hierarchies > Protein families: genetic information processing > Chromosome and associated proteins
Chromosome and associated proteins > Eukaryotic type > Meiosis-specific proteins > DSB formation-related proteins

Genes in model organisms:
Homo sapiens (human): REC114
Mus musculus (house mouse): Rec114
Rattus norvegicus (rat): Rec114
Danio rerio (zebrafish): rec114

References:
Kumar R et al. Functional conservation of Mei4 for meiotic DNA double-strand break formation from yeasts to mice. Genes Dev 24:1266-80 (2010) doi:10.1101/gad.571710
